A drug

## Efficacy
  Digestant, Stomachic

This drug is Dilute hydrochloric acid (JP19).
KEGG drug D04390
Also called: Hydrochloric acid lemonade (JP19)

## Classification
  Anatomical Therapeutic Chemical (ATC) classification > A ALIMENTARY TRACT AND METABOLISM > A09 DIGESTIVES, INCL. ENZYMES > A09A DIGESTIVES, INCL. ENZYMES > A09AB Acid preparations > A09AB03 Hydrochloric acid
  Anatomical Therapeutic Chemical (ATC) classification > B BLOOD AND BLOOD FORMING ORGANS > B05 BLOOD SUBSTITUTES AND PERFUSION SOLUTIONS > B05X I.V. SOLUTION ADDITIVES > B05XA Electrolyte solutions > B05XA13 Hydrochloric acid
  Therapeutic category of drugs in Japan > 2  Agents affecting individual organs > 23  Digestive organ agents > 233  Stomachics and digestives > 2335  Acid agents
  Drugs listed in the Japanese Pharmacopoeia > Chemicals

## Comment
  Hydrochloric acid is contained by 9.5 - 10.5 %
  Therapeutic category: 2335
  ATC code: A09AB03 B05XA13
  Chemical structure group: DG00110
  Product (DG00110): D02057<JP> D04390<JP>

## Cross-references
  PubChem: 17398087
